tetrahydrofolate metabolism (BRENDA pathway; reactions matched in BKMS-react)

- dihydrofolate synthase (EC 6.3.2.12) [Saccharomyces cerevisiae S288C FOL3; Escherichia coli K-12 folC; Arabidopsis thaliana DHFS; Bacillus subtilis subsp. subtilis str. 168 folC]; tetrahydrofolate synthase (EC 6.3.2.17) [Homo sapiens FPGS; Mus musculus Fpgs; Saccharomyces cerevisiae S288C RMA1, MET7; Escherichia coli K-12 folC; Arabidopsis thaliana FPGS1, FPGS2, FPGS3; Bacillus subtilis subsp. subtilis str. 168 folC]: ATP + 7,8-dihydropteroate + L-glutamate = ADP + phosphate + 7,8-dihydropteroylglutamate
   note: natural substrates
   ids: KEGG R02237; MetaCyc DIHYDROFOLATESYNTH-RXN; BRENDA BR104
- methenyltetrahydrofolate cyclohydrolase (EC 3.5.4.9) [Homo sapiens MTHFD1, MTHFD2L, MTHFD2; Mus musculus Mthfd1, Mthfd2l, Mthfd2; Saccharomyces cerevisiae S288C ADE3, MIS1; Escherichia coli K-12 folD; Arabidopsis thaliana FOLD1, FOLD2, FOLD3, FOLD4; Bacillus subtilis subsp. subtilis str. 168 folD]: 5,10-methenyltetrahydrofolate + H2O = 10-formyltetrahydrofolate
   note: natural substrates
   ids: KEGG R01655; MetaCyc METHENYLTHFCYCLOHYDRO-RXN; SABIO-RK 74; BRENDA BR22746
- methylenetetrahydrofolate reductase [NAD(P)H] (EC 1.5.1.20) [Saccharomyces cerevisiae S288C MET12; Bacillus subtilis subsp. subtilis str. 168 yitJ]; methylenetetrahydrofolate reductase (NADPH) (EC 1.5.1.53) [Homo sapiens MTHFR; Mus musculus Mthfr; Saccharomyces cerevisiae S288C MET13]; methylenetetrahydrofolate reductase (NADH) (EC 1.5.1.54) [Escherichia coli K-12 metF; Arabidopsis thaliana MTHFR1, MTHFR2]: 5-methyltetrahydrofolate + NADP+ = 5,10-methylenetetrahydrofolate + NADPH + H+
   note: natural substrates
   ids: KEGG R01224; MetaCyc 1.5.1.20-RXN,RXN-21991; SABIO-RK 1453; BRENDA BR36896
- dihydrofolate reductase (EC 1.5.1.3) [Homo sapiens DHFR2, DHFR; Mus musculus Dhfr; Saccharomyces cerevisiae S288C DFR1; Escherichia coli K-12 folA, folM; Arabidopsis thaliana THY-1, THY-2; Bacillus subtilis subsp. subtilis str. 168 dfrA]; pteridine reductase (EC 1.5.1.33); 6,7-dihydropteridine reductase (EC 1.5.1.34) [Homo sapiens QDPR; Mus musculus Qdpr; Escherichia coli K-12 nfsB]; methylenetetrahydrofolate dehydrogenase (NADP+) (EC 1.5.1.5) [Homo sapiens MTHFD1, MTHFD2L; Mus musculus Mthfd1, Mthfd2l; Saccharomyces cerevisiae S288C ADE3, MIS1; Escherichia coli K-12 folD; Arabidopsis thaliana FOLD1, FOLD2, FOLD3, FOLD4; Bacillus subtilis subsp. subtilis str. 168 folD]; dihydromonapterin reductase (EC 1.5.1.50) [Escherichia coli K-12 folM]; methylenetetrahydrofolate reductase (NADPH) (EC 1.5.1.53) [Homo sapiens MTHFR; Mus musculus Mthfr; Saccharomyces cerevisiae S288C MET13]: 5,6,7,8-tetrahydrofolate + NADP+ = 7,8-dihydrofolate + NADPH + H+
   note: NADH (see R00936); natural substrates
   ids: KEGG R00939; MetaCyc DIHYDROFOLATEREDUCT-RXN,RXN-19329; SABIO-RK 100; BRENDA BR36900
- aminodeoxychorismate synthase (EC 2.6.1.85) [Saccharomyces cerevisiae S288C ABZ1; Escherichia coli K-12 pabA, pabB; Arabidopsis thaliana ADCS; Bacillus subtilis subsp. subtilis str. 168 pabA, pabB]: chorismate + L-glutamine = 4-amino-4-deoxychorismate + L-glutamate
   note: two-step reaction (see R00256 + R05552); natural substrates
   ids: KEGG R01716; MetaCyc PABASYN-RXN; SABIO-RK 1828; BRENDA BR47979
- pteridine reductase (EC 1.5.1.33); 6,7-dihydropteridine reductase (EC 1.5.1.34) [Homo sapiens QDPR; Mus musculus Qdpr; Escherichia coli K-12 nfsB]; dihydromonapterin reductase (EC 1.5.1.50) [Escherichia coli K-12 folM]: 5,6,7,8-tetrahydromonapterin + NADP+ = 7,8-dihydromonapterin + NADPH + H+
   note: natural substrates
   ids: MetaCyc RXN0-6367; BRENDA BR51347
- beta-ribofuranosylphenol 5'-phosphate synthase (EC 2.4.2.54): 4-aminobenzoate + 5-phospho-alpha-D-ribose 1-diphosphate = 4-(beta-D-ribofuranosyl)aminobenzene 5'-phosphate + CO2 + diphosphate
   note: natural substrates
   ids: MetaCyc RXN-22578; BRENDA BS419284
- phosphoribosylglycinamide formyltransferase 1 (EC 2.1.2.2) [Homo sapiens GART; Mus musculus Gart; Saccharomyces cerevisiae S288C ADE8; Escherichia coli K-12 purN; Arabidopsis thaliana PUR3; Bacillus subtilis subsp. subtilis str. 168 purN]: 10-formyltetrahydrofolate + N1-(5-phospho-D-ribosyl)glycinamide = tetrahydrofolate + N2-formyl-N1-(5-phospho-D-ribosyl)glycinamide
   note: natural substrates
   ids: KEGG R04325; MetaCyc GART-RXN; BRENDA BR43941
- formyltetrahydrofolate deformylase (EC 3.5.1.10) [Escherichia coli K-12 purU; Arabidopsis thaliana PURU1, PURU2; Bacillus subtilis subsp. subtilis str. 168 purU]: 10-formyltetrahydrofolate + H2O = formate + tetrahydrofolate
   note: This reaction produces formate from formyl-THF, providing the major source of formate for the purT-dependent synthesis of 5'-phosphoribosyl-N-formylglycinamide (FGAR) during aerobic growth. It may also play a role in regulating the 1-carbon pool.; natural substrates
   ids: KEGG R00944; MetaCyc FORMYLTHFDEFORMYL-RXN; SABIO-RK 1259; BRENDA BR22680
- aminodeoxychorismate lyase (EC 4.1.3.38) [Saccharomyces cerevisiae S288C ABZ2; Escherichia coli K-12 pabC; Arabidopsis thaliana DAAT; Bacillus subtilis subsp. subtilis str. 168 pabC]: 4-amino-4-deoxychorismate = 4-aminobenzoate + pyruvate
   note: ADC Lyase, PabC   see R01716; natural substrates
   ids: KEGG R05553; MetaCyc ADCLY-RXN; BRENDA BR47975
- GTP cyclohydrolase I (EC 3.5.4.16) [Homo sapiens GCH1; Mus musculus Gch1; Saccharomyces cerevisiae S288C FOL2; Escherichia coli K-12 folE; Arabidopsis thaliana GCH1; Bacillus subtilis subsp. subtilis str. 168 folE, folE2]: GTP + H2O = formate + 7,8-dihydroneopterin 3'-triphosphate
   note: four-step reaction (see R00428+R05046+R05048+R04639); natural substrates
   ids: KEGG R00424; MetaCyc GTP-CYCLOHYDRO-I-RXN; SABIO-RK 9177; BRENDA BR22737
- 7-cyano-7-deazaguanine synthase (EC 6.3.4.20) [Escherichia coli K-12 queC; Bacillus subtilis subsp. subtilis str. 168 queC]: 7-carboxy-7-carbaguanine + NH3 + ATP = 7-cyano-7-carbaguanine + ADP + phosphate + H2O
   note: natural substrates
   ids: MetaCyc RXN-12093; BRENDA BR50022
- 6-carboxytetrahydropterin synthase (EC 4.1.2.50) [Escherichia coli K-12 queD; Bacillus subtilis subsp. subtilis str. 168 queD]: 7,8-dihydroneopterin 3'-triphosphate + H2O = 6-carboxy-5,6,7,8-tetrahydropterin + acetaldehyde + triphosphate
   note: natural substrates, multi-step reaction
   ids: MetaCyc RXN0-5507; BRENDA BR50066
- 7-carboxy-7-deazaguanine synthase (EC 4.3.99.3) [Escherichia coli K-12 queE; Bacillus subtilis subsp. subtilis str. 168 queE]: 6-carboxy-5,6,7,8-tetrahydropterin = 7-carboxy-7-carbaguanine + NH3
   note: natural substrates
   ids: MetaCyc RXN0-6575; BRENDA BR50129
- dihydroneopterin triphosphate 2'-epimerase (EC 5.1.99.7) [Escherichia coli K-12 folX]; 7,8-dihydroneopterin epimerase (EC 5.1.99.8) [Escherichia coli K-12 folB]: 7,8-dihydroneopterin 3'-triphosphate = 7,8-dihydromonapterin 3'-triphosphate
   note: natural substrates
   ids: MetaCyc H2NTPEPIM-RXN; SABIO-RK 15713; BRENDA BR51427
Gene names in square brackets are Swiss-Prot proteins with that EC number.